HCV NS5A to p21-cell cycle G1/S
KEGG network element N00520, Homo sapiens
Type: Pathogen

Definition
NS5A -| TP53

Steps
1. NS5A inhibits TP53.

Perturbants
* K22275 (NS5A)  NS5A; HCV non-structural protein 5A

Genes
* TP53; tumor protein p53 (GeneID 7157)

Network maps
* Hepatocellular carcinoma (nt06263)
* Hepatitis C virus (HCV) (nt06163)

Pathways
* Hepatitis C (hsa05160)

Diseases
* Hepatocellular carcinoma (H00048)

References
* He Y et al. HCV NS5A: A Multifunctional Regulator of Cellular Pathways and Virus Replication Hepatitis C Viruses: Genomes and Molecular Biology (2006)
* Macdonald A and Harris M. Hepatitis C virus NS5A: tales of a promiscuous protein. J Gen Virol 85:2485-502 (2004) doi:10.1099/vir.0.80204-0
* Tran G. The role of hepatitis C virus in the pathogenesis of hepatocellular carcinoma Biosci Horiz 1:167-175 (2008) doi:10.1093/biohorizons/hzn020
* Lan KH et al. HCV NS5A interacts with p53 and inhibits p53-mediated apoptosis. Oncogene 21:4801-11 (2002) doi:10.1038/sj.onc.1205589
